ABL2
Organism: Homo sapiens

Complexes listed under this subunit:
- ABL2 x3 [PDB; PDB:5np3, PDB:5np5, PDB:2xyn]